Subunit: ARRB1
Organism: Homo sapiens

Complexes listed under this subunit:
- ARRB1 x2 [PDB; PDB:8as4]
- AVPR2, ARRB1 [PDB; PDB:7r0j]
- HTR2B, ARRB1 [PDB; PDB:7srs]
- NTSR1, NTS, ARRB1 [PDB; PDB:6up7]
- AVP, AVPR2, ARRB1 [PDB; PDB:7r0c]
- CNR1, AVPR2, ARRB1 [PDB; PDB:8wrz]
- GCG, AVPR2, ARRB1 x3 [PDB; PDB:8jrv]
- ARRB1, CCR5 [PDB; PDB:8as3, PDB:8as2]
- ARRB1 x2, GRM3 x2 [PDB; PDB:9ii2, PDB:9ii3]
- NTSR1, ARRB1 [PDB; PDB:9m0d, PDB:8zyy, PDB:8zyu, PDB:8zyt, PDB:6pwc]
- ARRB1-ARHGEF18-ENAH complex, induce by EDN-1: ARRB1, ARHGEF18, ENAH [CORUM; PMID 29439204]